Left side:
- prostaglandin H1 [prostaglandin H1(1−)]: CHEBI:90793; formula C20H33O5, charge -1; SMILES CCCCC[C@H](O)/C=C/[C@@H]1[C@@H](CCCCCCC(=O)[O-])[C@@H]2C[C@H]1OO2
- reduced [NADPH--hemoprotein reductase]: GENERIC:11964; reactive part FMNH2 (CHEBI:57618)
- O2 [dioxygen]: CHEBI:15379; formula O2, charge 0; SMILES O=O
Right side:
- 19-hydroxyprostaglandin H1 [19-hydroxyprostaglandin H1(1−)]: CHEBI:90801; formula C20H33O6, charge -1; SMILES CC(O)CCC[C@H](O)/C=C/[C@@H]1[C@@H](CCCCCCC(=O)[O-])[C@@H]2C[C@H]1OO2
- oxidized [NADPH--hemoprotein reductase]: GENERIC:11965; reactive part FMN (CHEBI:58210)
- H2O [water]: CHEBI:15377; formula H2O, charge 0; SMILES O
- H(+) [hydron]: CHEBI:15378; formula H, charge 1; SMILES [H+]
Reaction SMILES (left to right): CCCCC[C@H](O)/C=C/[C@@H]1[C@@H](CCCCCCC(=O)[O-])[C@@H]2C[C@H]1OO2.CC1=C(C)C=C2C(=C1)NC1=C(NC(=O)NC1=O)N2C[C@H](O)[C@H](O)[C@H](O)COP(=O)([O-])[O-].O=O>>CC(O)CCC[C@H](O)/C=C/[C@@H]1[C@@H](CCCCCCC(=O)[O-])[C@@H]2C[C@H]1OO2.CC1=C(C)C=C2C(=C1)/N=C1/C(=O)[N-]C(=O)N=C1N2C[C@H](O)[C@H](O)[C@H](O)COP(=O)([O-])[O-].[H]O[H].[H+]
Status: approved, chemically balanced.

Enzymes curated in Swiss-Prot (1 proteins, 1 organisms):
- Homo sapiens (Human): CYP4F8, Cytochrome P450 4F8 (P98187; physiological direction left-to-right; experimental; PMID:10791960)

Literature: PMID:10791960

These participants make up RHEA:48796: prostaglandin H1 + reduced [NADPH--hemoprotein reductase] + O2 = 19-hydroxyprostaglandin H1 + oxidized [NADPH--hemoprotein reductase] + H2O + H(+)
